Caption: Electron micrograph showing Rhodobacter sphaeroides expressing either the Fla1 flagellum or Fla2 flagella. Cells were grown separately and under different growth conditions (for details see, []). Bar = 500 nm. The schemes showing the regulatory pathway of each flagellar system are shown at the right side of each micrograph [,].
Paper: Living in a Foster Home: The Single Subpolar Flagellum Fla1 of Rhodobacter sphaeroides. Laura Camarena, et al. Biomolecules. 2020 May;10(5):774. PMC7277832, Figure 2
Pathway figure: Electron micrograph showing Rhodobacter sphaeroides expressing either the Fla1 flagellum or Fla2 flagella
